Curated chemical-gene interactions, Comparative Toxicogenomics Database
Organism: Homo sapiens

The compound results in decreased expression of mRNA:
- ACAT2, ELOVL6, FASN, FDFT1, FDPS, HMGCR, IDI1, IL1B, IL6, INSIG1, MVD, MVK, PTGS2, SCD, SQLE (PMID 31225620)
- CYP1A1 (PMID 20423157)

The compound results in decreased expression of protein:
- FASN, FDFT1, FDPS, HMGCR, IDI1, MVD, SCD (PMID 31225620)

The compound results in increased expression of protein:
- INSIG1 (PMID 31225620)

The compound results in increased phosphorylation of protein:
- PRKAA1 (PMID 31225620)

The compound results in decreased expression of mRNA alternative form:
- SREBF1 (PMID 31225620)

The compound results in decreased expression of protein alternative form:
- SREBF1 (PMID 31225620)

Interactions in context:
- the compound binds to and affects the activity of AHR protein (PMID 20423157, 31225620)
- the compound inhibits the reaction [IL1B protein results in increased expression of CD55 mRNA] (PMID 22553215)
- the compound inhibits the reaction [[IL1B protein co-treated with IL6 protein] results in increased expression of IL1B mRNA] (PMID 31225620, 31225620)
- the compound inhibits the reaction [[IL1B protein co-treated with IL6 protein] results in increased expression of IL6 mRNA] (PMID 31225620)
- the compound inhibits the reaction [[IL1B protein co-treated with IL6 protein] results in increased expression of PTGS2 mRNA] (PMID 31225620)
- the compound inhibits the reaction [[IL1B protein co-treated with IL6 protein] results in increased expression of SAA1 mRNA] (PMID 21493753)
- Glucose inhibits the reaction [the compound results in increased phosphorylation of PRKAA1 protein] (PMID 31225620)
- acetylleucyl-leucyl-norleucinal inhibits the reaction [the compound results in increased degradation of and results in decreased expression of SREBF1 protein] (PMID 31225620)
- the compound results in increased degradation of and results in decreased expression of SREBF1 protein (PMID 31225620)

Effects on cell and tissue processes:
- [the compound binds to and affects the activity of AHR protein] which results in increased cytosolic aryl hydrocarbon receptor complex, in Sebaceous Glands, Cell Line (PMID 31225620)
- the compound results in increased negative regulation of fatty acid biosynthetic process, in Sebaceous Glands, Cell Line (PMID 31225620)

Compound: SGA 360 (MeSH C551534)
